YFL066C (SGD:S000001828)
Organism: Saccharomyces cerevisiae S288C
Type: Gene Ontology causal activity model

Annotated activities:
- YFL066C has no recorded molecular function [no data found: GO_REF:0000015]
- YFL066C has no recorded biological process [no data found: GO_REF:0000015]
Other statements:
- YFL066C (located in nucleus) [high throughput direct assay: PMID 26928762]